# ML218
Type: synthetic organic

Targets:
1. Cav3.1 [CACNA1G] (channel blocker, pore blocker; pIC50 6.5; human; PMID 22368764)
2. Cav3.2 [CACNA1H] (channel blocker, pore blocker; pIC50 6.5; human; PMID 22368764)
3. Cav3.3 [CACNA1I] (channel blocker, pore blocker; pIC50 6.5; human; PMID 22368764)